Curated chemical-gene interactions, Comparative Toxicogenomics Database
Organism: organism not stated

Interactions in context:
- the compound inhibits the reaction [Tetrachlorodibenzodioxin results in increased activity of AHR protein] (PMID 14646185)

Compound: shikonin (MeSH C016101)
